Organism: Pasteurella multocida (strain Pm70)

Sub-pathway: L-glutamate 5-semialdehyde from L-glutamate
Step 1 of 2: Glutamate 5-kinase, gene proB (PM1896), UniProt Q9CJU5, EC 2.7.2.11
  L-glutamate + ATP = L-glutamyl 5-phosphate + ADP [RHEA:14877]
  Location: Cytoplasm
  Function: Catalyzes the transfer of a phosphate group to glutamate to form L-glutamate 5-phosphate.
  Evidence for the pathway: by sequence model
Step 2 of 2: Gamma-glutamyl phosphate reductase, gene proA (PM0936), UniProt Q9CM98, EC 1.2.1.41
  L-glutamate 5-semialdehyde + phosphate + NADP(+) = L-glutamyl 5-phosphate + NADPH + H(+) [RHEA:19541]
  Location: Cytoplasm
  Evidence for the pathway: by sequence model

Sub-pathway: L-proline from L-glutamate 5-semialdehyde
Step 1 of 1: Pyrroline-5-carboxylate reductase, gene proC (PM0095), UniProt Q9CPE8, EC 1.5.1.2
  L-proline + NADP(+) = (S)-1-pyrroline-5-carboxylate + NADPH + 2 H(+) [RHEA:14109]
  L-proline + NAD(+) = (S)-1-pyrroline-5-carboxylate + NADH + 2 H(+) [RHEA:14105]
  Location: Cytoplasm
  Evidence for the pathway: by sequence model

Pathway: L-proline biosynthesis (amino-acid biosynthesis) in Pasteurella multocida (strain Pm70).
